Reaction: angiotensin I + H2O = Arg-Leu + angiotensin II
Not balanced or not checked.
Compounds:
- angiotensin I (MNXM10710; chebi:147350), C62H89N17O14, charge 0, SMILES CC[C@H](C)[C@H](NC(=O)[C@H](CC1=CC=C(O)C=C1)NC(=O)[C@@H](NC(=O)[C@H](CCCNC(N)=[NH2+])NC(=O)[C@@H]([NH3+])CC(=O)[O-])C(C)C)C(=O)N[C@@H](CC1=CN=CN1)C(=O)N1CCC[C@H]1C(=O)N[C@@H](CC1=CC=CC=C1)C(=O)N[C@@H](CC1=CNC=N1)C(=O)N[C@@H](CC(C)C)C(=O)[O-]
- H2O (WATER; mnx:WATER), H2O, charge 0, SMILES [H]O[H]
- Arg-Leu (MNXM1371035; sabiorkM:27179), C12H25N5O3, charge 0, SMILES CC(C)CC(N=C(O)C(N)CCCNC(=N)N)C(=O)O
- angiotensin II (MNXM3036; chebi:58506), C50H71N13O12, charge 0, SMILES CC[C@H](C)[C@H](NC(=O)[C@H](CC1=CC=C(O)C=C1)NC(=O)[C@@H](NC(=O)[C@H](CCCNC(N)=[NH2+])NC(=O)[C@@H]([NH3+])CC(=O)[O-])C(C)C)C(=O)N[C@@H](CC1=CN=CN1)C(=O)N1CCC[C@H]1C(=O)N[C@@H](CC1=CC=CC=C1)C(=O)[O-]

The same reaction in each source database:
- SABIO-RK: H2O + Angiotensin I = Angiotensin II + Arg-Leu

Names: chymase
EC numbers: 3.4.21.39 (chymase)
Source identifiers: SABIO-RK 11913
MetaNetX MNXR130908
